Biosynthesis of agarwood sesquiterpenes and fungal regulation
Metabolites associated with endophytic fungi in agarwood: fungal compounds and host metabolites triggered by fungi. Tian-Jiao Ma, et al. Mycology. 2026 Feb 28;17(2). PMC13267045, F9

Biosynthesis of agarwood sesquiterpenes and fungal regulation. (a) Sesquiterpenes are synthesized via the plastidial MEP pathway and cytosolic MVA pathway, producing IPP and DMAPP, which condense to GPP and FPP. The cyclization of FPP yields linear, mono-, bi-, and tricyclic sesquiterpenes, which are further diversified by hydroxylation and action of CYP450 enzymes. (b) Phaeoacremonium rubrigenum modulates sesquiterpene biosynthesis in Aquilaria sinensis callus through phosphorylation of MYB, WRKY, and bZIP TFs. Promoters of biosynthetic genes contain cis-elements (G-box, W-box, GCC-box) for TF binding. Correlation analysis links phospho-TFs to enzymes; the FPS genes SesTPS1 and SesTPS2 are upregulated in response to fungal infection
